Relations of Homo sapiens PURG in Comparative Toxicogenomics Database, through Pathway Commons
Pathway Commons computed the links between genes from records about chemicals. Many just mean that two genes share a chemical or a treatment in the cited papers.

PURG has its expression controlled by NOG [PMID 27188386]; TP53 [PMID 15016801].
PURG is affected by 5-fluorouracil; Arsenic Trioxide [PMID 15761015]; all-trans-retinoic acid [PMID 23724009]; benzo[a]pyrene [PMID 27901495, 32234424]; bis(2-ethylhexyl) phthalate [PMID 31163220]; butanal [PMID 26079696]; dioxygen [PMID 26516004]; dorsomorphin [PMID 27188386]; entinostat [PMID 26272509, 27188386]; lithium chloride [PMID 23527032]; panobinostat [PMID 26272509, 27188386]; phenylmercury acetate [PMID 27188386]; sodium arsenite [PMID 29301061]; sunitinib [PMID 31533062]; tebuconazole [PMID 30458266]; trichostatin A [PMID 24935251, 26272509, 27188386, 28542535]; valproic acid [PMID 23179753, 24383497, 24935251, 25192806, 25979313, 26272509 and 3 more].